Organism: Saccharomyces cerevisiae S288C
Source: Gene Ontology annotations (SGD)

Activated targets (1):
- INO1 (S000003689), inositol-3-phosphate synthase INO1: target of positive regulation of transcription by RNA polymerase II, mutant phenotype, PMID 8125958; target of positive regulation of transcription by RNA polymerase II, physical interaction, PMID 8195172

Regulon: INO2 regulon
Regulator gene: S000002530, Ino2p
